PLC beta signaling ( GPCR signaling (G alpha q) )

Organism: Homo sapiens
Source: INOH (Pathway Commons 12) IEV_0000065

Contains the pathways:
- Cytosolic calcium ion concentration elevation (through IP3 receptor) ( GPCR signaling (G alpha q) )

PMID: 14734786

Steps in order:

1. Binding
Equation: G alpha q_GTP [plasma membrane] + PLC beta [integral component of plasma membrane] → adenylate cyclase:G alpha q_GTP [plasma membrane]
Where:
  G alpha q_GTP = complex of GTP, G alpha q
  G alpha q: any of GNAQ
  PLC beta: any of PLCB2, PLCB4, PLCB1, PLCB3
  adenylate cyclase:G alpha q_GTP = complex of G alpha q_GTP, PLC beta
PMID: 14734786
Leads to: step 2

2. Hydrolysis
Equation: PIP2 [plasma membrane (intrinsic to internal side of plasmamembrane)] → DAG [plasma membrane (intrinsic to internal side of plasmamembrane)] + IP3 [extrinsic component of cytoplasmic side of plasma membrane]
Enzyme or catalyst: PLC beta [integral component of plasma membrane]
Where:
  PIP2 = 1-phosphatidyl-1D-myo-inositol 4,5-bisphosphate
  DAG = diglyceride
  IP3 = 1D-myo-inositol 1,4,5-trisphosphate
PMID: 17376402, 11752597, 11672421

Genes (sub-pathways included) (7): GNAQ, ITPR1, ITPR3, PLCB1, PLCB2, PLCB3, PLCB4